CGAS-STING Signalling in Metabolic Diseases: from Signalling Networks to Targeted Intervention
The Role of cGAS-STING Signalling in Metabolic Diseases: from Signalling Networks to Targeted Intervention. Jiahui Gong, et al. Int J Biol Sci. 2024;20(1):152-174. PMC10750282, F3

The signalling network between cGAS-STING signalling and other signalling pathways. A) Crosstalk with TLR4-NF-κB signalling. Recognition of bacterial LPS by TLR4 receptors activates downstream signalling pathways. Activated TLR4 binds MyD88 and activates downstream TRAF6, leading to TBK1/IKK-mediated activation of NF-κB. TLR4 also activates the TRIF-dependent pathway by binding TRIF, which activates TBK1 and IKKε, ultimately leading to IRF3 activation and IFN-β production. B) Crosstalk with JNK signalling. The type I interferon IFN-α/β produced by the cells can in turn target the IFNAR receptor, which activates STAT1 and STAT2 and forms the transcription factor complex IFN-stimulated gene factor 3 (ISGF3). ISGF3 can activate the JNK/TBK1/IRF3 signalling cascade. C) Crosstalk with autophagy signalling. Activated STING can be degraded in lysosomes in response to the autophagy protein ATG9. STING can also be degraded by phosphorylation of p62/SQSTM1. All of these modalities can inhibit the inflammatory response resulting from the sustained activation of STING. D) Crosstalk with AMPK signalling. The cGAMP generated by cGAS inhibits the activation of LKB1/AMPKα, resulting in the dissociation of ULK1 from AMPK. Subsequently, ULK1 phosphorylates the S366 site of STING, which inhibits IRF3 and reduces the production of IFN-β. E) Crosstalk with mTOR signalling. The downstream effector of mTOR, S6K1, can form the S6K1-STING-TBK1 complex and promote the activation of IRF3. F) Crosstalk with insulin signalling. Activated IRF3 inhibits the expression of AKT and the downstream signalling molecule GLUT4, which causes glucose accumulation in adipose tissue. In contrast, it can also stimulate glucose uptake and utilization in adipose tissue through the AKT/IRS1 pathway. G) Crosstalk with cell death signalling pathways. MT stress induces the release of ROS, which trigger the NLRP3/caspase-1/GSDMD-mediated release of mtDNA into macrophages, thereby activating the cGAS-STING pathway. This can produce proinflammatory cytokines, leading to hepatocyte pyroptosis. Bacterial DNA activates AIM2/Caspase-1-mediated apoptosis, resulting in elevated expression of ASC proteins. After activation, ASC interacts with STING to block the activation of TBK1 and IRF3, thereby inhibiting the production of IFN-β.

Text mining of the figure suggests these Homo sapiens genes: TLR4, TRAF3, MYD88, TRAF6, TBK1, NLRP3, AIM2, SQSTM1, CGAS, IRF3, IRS1, ULK1, MTOR, IFNAR2, IFNAR1
